Text mining of the figure suggests these Homo sapiens genes: NF1, BRAF, BCL2A1, MITF, CDK2, CDK4

Caption: Resistance mechanisms in MAPK-inhibitor treated melanoma. Resistance to BRAF inhibitors can occur through activating NRAS mutations (*), loss of the RAS suppressor NF1, BRAF amplification or alternative splicing leading to BRAF truncations (semicircles B*), overexpression or mutation of the MEK activators CRAF, COT/TPL2/MAP3K8 or MLKs as well as MEK mutations (*). Addition of a MEK inhibitor can buffer some of these resistance mechanisms, but eventually enhanced resistance signaling will overcome its effects. While ERK is inhibited -particularly in the initial phases of treatment- MITF expression is up-regulated and contributes to drug-tolerance. Solid arrows indicate signaling induced by mutant BRAF, dashed arrows indicate signaling brought about by the various resistance mechanisms.
Paper: The Complexity of the ERK/MAP-Kinase Pathway and the Treatment of Melanoma Skin Cancer. Claudia Wellbrock, et al. Front Cell Dev Biol. 2016;4:33. PMC4846800, Figure 2
Pathway figure: Resistance mechanisms in MAPK-inhibitor treated melanoma
